# nuclear receptor subfamily 1 group D member 1
KEGG ortholog K03728
Symbol: NR1D1

Pathways
- Circadian rhythm (map04710)

Functional classification
- KEGG Orthology (KO) > Brite Hierarchies > Protein families: genetic information processing > Transcription factors
- KEGG Orthology (KO) > Brite Hierarchies > Protein families: signaling and cellular processes > Nuclear receptors
- Transcription factors > Eukaryotic type > Zinc finger > Cys4 thyroid hormone receptor-like
- Nuclear receptors > 1. Thyroid hormone like > 1D. Rev-Erb

Genes in model organisms
- Homo sapiens (human): NR1D1
- Mus musculus (house mouse): Nr1d1
- Rattus norvegicus (rat): Nr1d1
- Danio rerio (zebrafish): nr1d1, nr1d4a, nr1d4b

References
- Miyajima N et al. Two erbA homologs encoding proteins with different T3 binding capacities are transcribed from opposite DNA strands of the same genetic locus. Cell 57:31-9 (1989) PMID:2539258
